EC 3.1.1.117: (4-O-methyl)-D-glucuronate---lignin esterase (BRENDA) (part 5 of 5)

Arnling Baath, J.; Mazurkewich, S.; Poulsen, J.N.; Olsson, L.; Lo Leggio, L.; Larsbrink, J. Structure-function analyses reveal that a glucuronoyl esterase from Teredinibacter turnerae interacts with carbohydrates and aromatic compounds (2019), J. Biol. Chem., 294, 6635-6644 .
Organisms: Teredinibacter turnerae, Teredinibacter turnerae ATCC 39867, Teredinibacter turnerae T7901
Protein: TERTU_0517 (C5BN23) (Teredinibacter turnerae encodes three CE15 enzymes: TtCE15A, -B, and -C, locus tags are TERTU_0517, TERTU_3447, and TERTU_3514, respectively) [Teredinibacter turnerae, Teredinibacter turnerae ATCC 39867, Teredinibacter turnerae T7901]
Reaction and mechanism: a 4-O-methyl-D-glucopyranuronate ester + H2O = 4-O-methyl-D-glucuronic acid + an alcohol (The serine and histidine residues of the catalytic triad found in all solved GE structures (fungal and bacterial) are conserved in TtCE15A: Ser281 and His427, only the proposed canonical glutamate of the catalytic triad is absent (similar to MZ0003), and this position is occupied by a serine residue, Ser304. TtCE15A is fine-tuned to utilize Glu374 as the acidic residue in the catalytic mechanism, supporting the enzyme's high turnover rate, and that the utilization of the residue in this position is distinct from CE15 members exhibiting the canonical acidic residue) [Teredinibacter turnerae]
Substrates and products: allyl-D-glucuronate + H2O -> prop-2-en-1-ol + glucuronic acid (low activity) [Teredinibacter turnerae, Teredinibacter turnerae ATCC 39867, Teredinibacter turnerae T7901]; benzyl-D-glucuronate + H2O -> benzyl alcohol + D-glucuronic acid [Teredinibacter turnerae, Teredinibacter turnerae ATCC 39867, Teredinibacter turnerae T7901]; methyl-D-galacturonate + H2O -> methanol + galacturonic acid (very low activity) [Teredinibacter turnerae, Teredinibacter turnerae ATCC 39867, Teredinibacter turnerae T7901]; methyl-D-glucuronate + H2O -> methanol + glucuronic acid (very low activity) [Teredinibacter turnerae, Teredinibacter turnerae ATCC 39867, Teredinibacter turnerae T7901]; glucuronoyl esterase from Teredinibacter turnerae interacts with carbohydrates and aromatic compounds, enzyme-substrate interaction analysis, two aromatic residues, Phe174 and Trp376, conserved in bacterial GEs, interact with aromatic and carbohydrate structures of these substrates in the enzyme active site, respectively. The substrate affinity decreases drastically for glucuronoate esters with smaller alcohol portions (allyl and methyl) as compared to benzyl-D-glucuronate. Poor activity with 4-nitrophenylacetate [Teredinibacter turnerae, Teredinibacter turnerae ATCC 39867, Teredinibacter turnerae T7901]
Inhibitors (-): 4-coumaric acid [Teredinibacter turnerae]; ferulic acid [Teredinibacter turnerae]; reduced 23-(4-O-methyl-D-glucuronyl)-alpha-D-xylotetraitol (XUXXR, inhibits the wild-type, mutant F174D, and mutant F174A, but not mutant W376A) [Teredinibacter turnerae]; Sinapic acid [Teredinibacter turnerae]
IC50: 0.084 mM for ferulic acid (pH 8.5, temperature not specified in the publication, recombinant mutant F174A) [Teredinibacter turnerae]; 0.19 mM for Sinapic acid (pH 8.5, temperature not specified in the publication, recombinant mutant F174A) [Teredinibacter turnerae]; 0.4 mM for ferulic acid (pH 8.5, temperature not specified in the publication, recombinant mutant F174D) [Teredinibacter turnerae]; 0.55 mM for ferulic acid (pH 8.5, temperature not specified in the publication, recombinant wild-type enzyme) [Teredinibacter turnerae]; 0.56 mM for Sinapic acid (pH 8.5, temperature not specified in the publication, recombinant wild-type enzyme) [Teredinibacter turnerae]; 0.77 mM for Sinapic acid (pH 8.5, temperature not specified in the publication, recombinant mutant F174D) [Teredinibacter turnerae]; 0.83 mM for 4-coumaric acid (pH 8.5, temperature not specified in the publication, recombinant wild-type enzyme) [Teredinibacter turnerae]; 4.84 mM for 4-coumaric acid (pH 8.5, temperature not specified in the publication, recombinant mutant F174A) [Teredinibacter turnerae]; 5.51 mM for reduced 23-(4-O-methyl-D-glucuronyl)-alpha-D-xylotetraitol (pH 8.5, temperature not specified in the publication, recombinant wild-type enzyme) [Teredinibacter turnerae]; 26 mM for 4-coumaric acid (pH 8.5, temperature not specified in the publication, recombinant mutant F174D) [Teredinibacter turnerae]
KM: 3.47 mM for benzyl-D-glucuronate (pH 8.5, temperature not specified in the publication, recombinant His-tagged enzyme) [Teredinibacter turnerae]; 4 mM for benzyl-D-glucuronate (pH 8.5, temperature not specified in the publication, mutant S281A) [Teredinibacter turnerae]; 12.7 mM for benzyl-D-glucuronate (pH 8.5, temperature not specified in the publication, mutant S304E/E374A) [Teredinibacter turnerae]; 15.4 mM for benzyl-D-glucuronate (pH 8.5, temperature not specified in the publication, mutant W376D) [Teredinibacter turnerae]; 21.8 mM for benzyl-D-glucuronate (pH 8.5, temperature not specified in the publication, mutant E374A) [Teredinibacter turnerae]; 22.7 mM for benzyl-D-glucuronate (pH 8.5, temperature not specified in the publication, mutant W376A) [Teredinibacter turnerae]; 25.8 mM for benzyl-D-glucuronate (pH 8.5, temperature not specified in the publication, mutant F174A) [Teredinibacter turnerae]; 29.4 mM for benzyl-D-glucuronate (pH 8.5, temperature not specified in the publication, mutant S304E) [Teredinibacter turnerae]; 49 mM for allyl-D-glucuronate (pH 8.5, temperature not specified in the publication, recombinant His-tagged enzyme) [Teredinibacter turnerae]; 53.1 mM for benzyl-D-glucuronate (pH 8.5, temperature not specified in the publication, mutant F174D) [Teredinibacter turnerae]
kcat: 0.012 s-1 for methyl-D-galacturonate (pH 8.5, temperature not specified in the publication, recombinant His-tagged enzyme) [Teredinibacter turnerae]; 0.36 s-1 for benzyl-D-glucuronate (pH 8.5, temperature not specified in the publication, mutant S281A) [Teredinibacter turnerae]; 1.92 s-1 for benzyl-D-glucuronate (pH 8.5, temperature not specified in the publication, mutant S304E) [Teredinibacter turnerae]; 2.83 s-1 for benzyl-D-glucuronate (pH 8.5, temperature not specified in the publication, mutant S304E/E374A) [Teredinibacter turnerae]; 4.12 s-1 for benzyl-D-glucuronate (pH 8.5, temperature not specified in the publication, mutant E374A) [Teredinibacter turnerae]; 12.8 s-1 for benzyl-D-glucuronate (pH 8.5, temperature not specified in the publication, mutant W376D) [Teredinibacter turnerae]; 18.3 s-1 for benzyl-D-glucuronate (pH 8.5, temperature not specified in the publication, mutant W376A) [Teredinibacter turnerae]; 43.1 s-1 for benzyl-D-glucuronate (pH 8.5, temperature not specified in the publication, mutant F174D) [Teredinibacter turnerae]; 132 s-1 for benzyl-D-glucuronate (pH 8.5, temperature not specified in the publication, recombinant His-tagged enzyme) [Teredinibacter turnerae]; 136 s-1 for benzyl-D-glucuronate (pH 8.5, temperature not specified in the publication, mutant F174A) [Teredinibacter turnerae]; 200 s-1 for allyl-D-glucuronate (pH 8.5, temperature not specified in the publication, recombinant His-tagged enzyme) [Teredinibacter turnerae]
kcat/KM: 0.065 mM-1 s-1 for benzyl-D-glucuronate (pH 8.5, temperature not specified in the publication, mutant S304E) [Teredinibacter turnerae]; 0.09 mM-1 s-1 for benzyl-D-glucuronate (pH 8.5, temperature not specified in the publication, mutant S281A) [Teredinibacter turnerae]; 0.189 mM-1 s-1 for benzyl-D-glucuronate (pH 8.5, temperature not specified in the publication, mutant E374A) [Teredinibacter turnerae]; 0.223 mM-1 s-1 for benzyl-D-glucuronate (pH 8.5, temperature not specified in the publication, mutant S304E/E374A) [Teredinibacter turnerae]; 0.806 mM-1 s-1 for benzyl-D-glucuronate (pH 8.5, temperature not specified in the publication, mutant W376A) [Teredinibacter turnerae]; 0.811 mM-1 s-1 for benzyl-D-glucuronate (pH 8.5, temperature not specified in the publication, mutant F174D) [Teredinibacter turnerae]; 0.831 mM-1 s-1 for benzyl-D-glucuronate (pH 8.5, temperature not specified in the publication, mutant W376D) [Teredinibacter turnerae]; 4.08 mM-1 s-1 for allyl-D-glucuronate (pH 8.5, temperature not specified in the publication, recombinant His-tagged enzyme) [Teredinibacter turnerae]; 5.27 mM-1 s-1 for benzyl-D-glucuronate (pH 8.5, temperature not specified in the publication, mutant F174A) [Teredinibacter turnerae]; 38 mM-1 s-1 for benzyl-D-glucuronate (pH 8.5, temperature not specified in the publication, recombinant His-tagged enzyme) [Teredinibacter turnerae]
Function: evolution (the enzyme belongs to the carbohydrate esterase family 15) [Teredinibacter turnerae]; enzyme active site structure and structure comparisons, overview. TtCE15A has an alpha/beta-hydrolase fold similar to other CE15 structures, consisting of a three-layer sandwich with a solvent-exposed cleft comprising the active site with its catalytic triad. Three TtCE15A molecules are found in the asymmetric unit, with a Calpha root mean square deviation below 0.2A, indicating a high degree of similarity between the protein chains. The serine and histidine residues of the catalytic triad found in all solved GE structures (fungal and bacterial) are conserved in TtCE15A: Ser281 and His427, only the proposed canonical glutamate of the catalytic triad is absent (similar to MZ0003), and this position is occupied by a serine residue, Ser304. TtCE15A is fine-tuned to utilize Glu374 as the acidic residue in the catalytic mechanism, supporting the enzyme's high turnover rate, and that the utilization of the residue in this position is distinct from CE15 members exhibiting the canonical acidic residue [Teredinibacter turnerae]
Variants: E374A (site-directed mutagenesis, the mutant shows reduced activity compared to wild-type enzyme) [Teredinibacter turnerae]; F174A (site-directed mutagenesis, the mutant shows reduced activity compared to wild-type enzyme) [Teredinibacter turnerae]; F174D (site-directed mutagenesis, the mutant shows reduced activity compared to wild-type enzyme) [Teredinibacter turnerae]; S281A (site-directed mutagenesis, the mutant shows reduced activity compared to wild-type enzyme) [Teredinibacter turnerae]; S304E (site-directed mutagenesis, the mutant shows reduced activity compared to wild-type enzyme) [Teredinibacter turnerae]; S304E/E374A (site-directed mutagenesis, the mutant shows reduced activity compared to wild-type enzyme) [Teredinibacter turnerae]; W376A (site-directed mutagenesis, the mutant shows reduced activity compared to wild-type enzyme) [Teredinibacter turnerae]; W376D (site-directed mutagenesis, the mutant shows reduced activity compared to wild-type enzyme) [Teredinibacter turnerae]
pH optimum: 8.5 (TtCE15A) [Teredinibacter turnerae]
Thermal stability: 52-54 °C (differential scanning fluorimetry confirms similar melting temperatures (Tm) for the Phe174 variant as 52-54°C, and for the wild-type enzyme as 52°C) [Teredinibacter turnerae]
Crystal structure: purified recombinant enzyme TtCE15A, sitting drop vapour diffusion method, mixing of protein:reservoir volume ratios of 3:1 or 1:1 using 35 mg/ml protein in 20 mM Tris, pH 8.0, and reservoir solution containing 0.09 M halogens, 0.1 M imidazole and MES buffer, and 50% v/v precipitant mixture 2 containing 40% v/v ethylene glycol and 20% w/v PEG 8000, X-ray diffraction structure determination and analysis at 2.5 A, molecular replacement and model building [Teredinibacter turnerae]
Cloning: recombinant expression of His-tagged wild-type and mutant enzymes [Teredinibacter turnerae]
Purification: recombinant His-tagged wild-type and mutant enzymes by nickel affinity chromatography [Teredinibacter turnerae]
Application: degradation (Glucuronoyl esterases (GEs) catalyze the cleavage of ester linkages found between lignin and glucuronic acid moieties on glucuronoxylan in plant biomass. As such, GEs represent promising biochemical tools in industrial processing of these recalcitrant resources) [Teredinibacter turnerae]
Names used: carbohydrate esterase family 15 domain protein (UniProt) [Teredinibacter turnerae]; glucuronoyl esterase [Teredinibacter turnerae]; TERTU_0517 (locus name) [Teredinibacter turnerae]; TtCE15A [Teredinibacter turnerae]

Ernst, H.A.; Mosbech, C.; Langkilde, A.E.; Westh, P.; Meyer, A.S.; Agger, J.W.; Larsen, S. The structural basis of fungal glucuronoyl esterase activity on natural substrates (2020), Nat. Commun., 11, 1026 .
Organisms: Cerrena unicolor
Protein: A0A0A7EQR3 (Daedalea unicolor)
Substrates and products: methyl-4-O-methyl-D-glucuronate + H2O -> methanol + 4-O-methyl-D-glucuronate; analysis of the interactions between CuGE and the alpha-1,2-linked 4-O-methyl-D-glucuronoyl moieties on xylo-oligomers, the binding of the 4-O-methyl-alpha-D-glucuronoyl moiety is not influenced by the nature of the attached xylo-oligosaccharide. Enzyme-substrate binding analysis, overview
Function: evolution (CuGE is an alpha/beta-hydrolase belonging to carbohydrate esterase family 15 (CE15), part of the alpha/beta-hydrolase superfamily. CuGE belongs to the group of fungal CE15-B enzymes with an open and flat substrate-binding site. Conservation of carbohydrate recognition among fungal CE15s. The fungal members of CE15-A display low overall sequence identity compared to the members of CE15-B, furthermore they differ in the configuration of the catalytic triad. The overall sequence identity within the fungal CE15-A group is 40-75%, whereas the sequence identity between the two groups is merely 25-36%. Residues involved in carbohydrate recognition are almost invariant among fungal CE15-B enzymes and most of these residues appear to be conserved in fungal CE15-A members); catalytic domain structure analysis, overview. Wild-type CuGE has a modular architecture with a N-terminal carbohydrate-binding module 1 (CBM1) domain connected to the catalytic domain by a proline-rich linker region. The structure of CuGE is potentially flexible and shows heterogenous N- and O-glycosylation. Active site architecture and ligand-induced oxyanion hole. Structure and substrate binding comparisons of CE15-A and CE15-B enzymes. Detailed structure-function analysis of CE15 enzymes, overview; physiological function (the glucuronoyl esterase (GE) from Cerrena unicolor (CuGE) catalyzes cleavage of lignin-carbohydrate ester bonds)
Post-translational modification: glycoprotein (heterogenous N- and O-glycosylation. Deglycosylation by Endo H and alpha-1-2,3,6 mannosidase)
Variants: construction of a truncated mutant (DELTAWT), comprising residues 78-458 (corresponding to the catalytic domain only) and lacking the carbohydrate-binding domain (CBM1). Neither the truncation nor the deglycosylation affects protein stability significantly; S270A (site-directed mutagenesis, truncated mutant S270A is an inactive variant of the truncated mutant DELTAWT where the catalytic serine is replaced with an alanine. The inactive truncated variant S270A is destabilized by ca 3°C compared to variants with an intact catalytic triad, implying that some stabilizing interactions have been lost, but the overall conclusion is that CuGE is a highly stable enzyme with Ti's in the range of 72.2-75.8°C for all variants. Binding between truncated S270A and the 4-O-methyl-glucuronoyl moiety alone has about 10times higher dissociation constant compared to binding of aldotetrauronic acid (Um4XX-OH))
Subunits: the enzyme is modular, comprised of a catalytic and a carbohydrate-binding domain. CuGE is an elongated rigid molecule where the two domains are connected by a rigid linker. The overall fold of the catalytic domain of CuGE features a large ten-stranded twisted beta-sheet flanked by alpha-helical elements and a surface-exposed active site. The structure complies with the characteristics of a serine esterase belonging to the alpha/beta-hydrolase superfamily
Thermal stability: 72.2-75.8 °C (inactivation temperatures for all enzyme variants)
Crystal structure: purified isolated deglycosylated wild-type and mutant S207A catalytic domains, X-ray diffraction structure determination and analysis at 1.46-1.96 A resolution, structure modelling by molecular replacement using Cip2 (PDB ID 3PIC) as search model
Cloning: recombinant expression of C-terminally His6-tagged wild-type and mutant enzymes in Pichia pastoris strain X-33
Purification: recombinant C-terminally His6-tagged wild-type and mutant enzymes from Pichia pastoris strain X-33 by nickel affinity chromatography
Names used: 4-O-methyl-glucuronoyl methylesterase (UniProt); CE15 enzyme; CE15-B enzyme; CuGE; glucuronoyl esterase